Regulatory function of DNA methylation mediated lncRNAs in gastric cancer
Regulatory function of DNA methylation mediated lncRNAs in gastric cancer. Nan Li, et al. Cancer Cell Int. 2022;22:227. PMC9270757, F3

The mutual roles of DNA methylation and lncRNAs for tumor progression in gastric cancer. As shown on the right, abnormal DNA methylation regulates the expression of lncRNAs as tumor suppressor genes in gastric cancer. LncRNA Uc.160+ and lncRNA linc00086 are hypermethylated in GC cells via, respectively, evoking Src/MEK/ERK and p38 pathway and regulating MeCP2 by ERK1/2 signaling pathways. Uc.160+ could contribute to the repression of PTEN expression, and MAPK signaling pathway could bring about the inactivation of RUNX3 via evoking Src/MEK/ERK and p38 pathway. SPRY4-IT1 is hypermethylated in GC cells resulting in tumor progression due to the EMT attributed to decrease of E-cadherin and increase of Vimentin. C5orf66-AS1 is hypermethylated in GCA tissues and cell lines, which is associated with its lower expression possibly through abrogating Sp1 binding. LncRNA MEG3, lncRNA AFDN-DT, and LOC100130476 are hypermethylated in GC. Their endings are shown in the figure. On the other side, lncRNAs regulate the abnormal DNA methylation of tumor-related genes in gastric cancer. The PLZF is hypermethylated through regulation of LncRNA ANRIL remarkably in GC tissues and cell lines, and the progression derives from EMT that is negatively correlated with E-cadherin but positively with Vimentin and N-cadherin. MED18 is hypermethylated through regulation of lncRNA SNHG3 by binding to EZH2. PCDH10 is hypermethylated by lncRNA HOTAIR through interacting with miR-148 and DNMT1 in GC. ACOT7 was hypermethylated by lncRNA NMRAL2P through binding to DNMT3b in GC cells. LncRNA LUCAT1 induces hypermethylation of CXXC4 which can regulate Wnt/β-catenin signaling closely related to the development and progression of GC. LncRNA HOTTIP enabled HoxA13 to be hypermethylated and it can be the target of HoxA13 reversely. And IGFBP-3 could interact with HoxA13 as its downstream target in GC and can be modulated by p53 pathway. LncRNA AK058003 is upregulated by hypoxia and regulate the hypomethylation of SNCG. Similar to AK058003, lncRNA AK123702 is also upregulated by hypoxia and capable of regulating the hypomethylation of EGFR in GC cells. Their endings are shown in the figure

Text mining of the figure suggests these Homo sapiens genes: CDH2, CDH1, HOTTIP, IGFBP3, HOXA13, CTNNB1, PCDH10, HOTAIR, EGFR, SNCG, ACOT7, SNHG3, MED18, DNMT3B, NMRAL2P, PTEN, MEG3, RUNX3, AFDN-DT, MECP2, SP1
